Prostaglandin E2 receptor EP1 subtype (gene PTGER1, UniProt P34995, HMDBP02385, locus 19p13.1); also called PGE receptor EP1 subtype, PGE2 receptor EP1 subtype, Prostanoid EP1 receptor

Organism: Homo sapiens
Location: Cell membrane; Multi-pass membrane protein
General function: Involved in G-protein coupled receptor protein signaling pathway
Specific function: Receptor for prostaglandin E2 (PGE2). The activity of this receptor is mediated by G(q) proteins which activate a phosphatidylinositol-calcium second messenger system. May play a role as an important modulator of renal function. Implicated the smooth muscle contractile response to PGE2 in various tissues
Domains: 7tm_1 (PF00001)

Associated metabolites
Calcium; Prostaglandin E2; Bupivacaine (PMID 17139284, 17016423, 19690271); Carboprost Tromethamine (PMID 17016423, 20519365, 11338376, 9462300); Bimatoprost (PMID 14733708, 16877408); Iloprost (PMID 11999132, 11739243)

Gene Ontology
Component: cell part; integral to membrane; intrinsic to membrane; membrane part
Function: g-protein coupled receptor activity; icosanoid receptor activity; prostanoid receptor activity; prostaglandin receptor activity; prostaglandin e receptor activity; transmembrane receptor activity; molecular transducer activity; signal transducer activity; receptor activity
Process: g-protein coupled receptor protein signaling pathway; signaling; signaling pathway; cell surface receptor linked signaling pathway

References
PMID 15489334, PMID 8253813